Conceptual model for dystonia and motor control driven by a combination of imaging data, motor circuitry cytoarchitecture, and clinical features of dystonia
Imaging Studies in Focal Dystonias: A Systems Level Approach to Studying a Systems Level Disorder. Anne J Blood. Curr Neuropharmacol. 2013 Jan;11(1):3-15. PMC3580788, F1

Conceptual model for dystonia and motor control driven by a combination of imaging data, motor circuitry cytoarchitecture, and clinical features of dystonia. This model builds on previous models and proposes three key new features that help to provide a more explicit mechanism for dystonia; these features are highlighted in gray shaded areas, A, B, and C, and are discussed in more detail in []. The model argues that dystonia is stereotyped because it reflects excessive amplification of a normal brain functional system. It also argues dystonia can be qualitatively heterogeneous because that functional system has several qualitatively different subcomponents. The proposed toggle system between activation of rest versus movement-related posture/stabilization programs would not only provide a highly efficient mechanism for coordinating across different postural subcomponents with a single neuron, but also offers a potential explanation why dystonia can be observed in both “low” and “high” dopamine states, such as in peak and end dose dystonias in Parkinson’s Disease []. The circuitry diagram here is shown in the “rest” or “tonic” dopamine state, and would be reversed during the “activated” or “phasic” state. Blue=movement-related circuitry; Orange=posture/stabilization-related circuitry. Solid lines indicate neuron is activated; dotted lines indicate neuron is inhibited. Plus and minus signs indicate whether a given neuron has an excitatory or inhibitory effect on its efferents (where multiple neuron types are present in a pathway, such as cerebellar output, no specific sign is indicated). GPi: internal globus pallidus; RN: red nucleus; PPN: pedunculopontine nucleus; Thal: thalamus.
